MNXR183713: chalcone 4'-O-glucosyltransferase

Reaction: UDP (MNXM1102128) + 2',4,4',6'-tetrahydroxychalcone 4'-O-beta-D-glucoside (MNXM5947) = UDP-alpha-D-glucose (MNXM1364019) + apigenin (MNXM879)
Not balanced or not checked.
Compounds:
- UDP (MNXM1102128; chebi:58223), C9H11N2O12P2, charge -3, SMILES O=C1C=CN([C@@H]2O[C@H](COP(=O)([O-])OP(=O)([O-])[O-])[C@@H](O)[C@H]2O)C(=O)N1
- 2',4,4',6'-tetrahydroxychalcone 4'-O-beta-D-glucoside (MNXM5947; chebi:66906), C21H22O10, charge 0, SMILES O=C(/C=C/C1=CC=C(O)C=C1)C1=C(O)C=C(O[C@@H]2O[C@H](CO)[C@@H](O)[C@H](O)[C@H]2O)C=C1O
- UDP-alpha-D-glucose (MNXM1364019; chebi:58885), C15H22N2O17P2, charge -2, SMILES O=C1C=CN([C@@H]2O[C@H](COP(=O)([O-])OP(=O)([O-])O[C@H]3O[C@H](CO)[C@@H](O)[C@H](O)[C@H]3O)[C@@H](O)[C@H]2O)C(=O)N1
- apigenin (MNXM879; chebi:58470), C15H9O5, charge -1, SMILES O=C1C=C(C2=CC=C(O)C=C2)OC2=C1C(O)=CC([O-])=C2
EC numbers: 2.4.1.286 (chalcone 4'-O-glucosyltransferase)

The same reaction in each source database:
- ModelSEED rxn40864: UDP-glucose + 2 H+ + Apigenin = UDP + naringenin chalcone 4'-O-glucoside
